proline biosynthesis II (from arginine)

Organism: Mus musculus
Source: MouseCyc (gene list; steps from MetaCyc)

Reaction steps:
1. H2O + L-arginine => ammonium + L-citrulline (EC 3.5.3.6; ARGININE-DEIMINASE-RXN)
2. L-citrulline + H2O => L-ornithine + CO2 + ammonia (EC 3.5.1.20; CITRULLINASE-RXN)
3. H+ + L-citrulline + phosphate <=> L-ornithine + carbamoyl phosphate (EC 2.1.3.3; ORNCARBAMTRANSFER-RXN)
   follows step 1
4. L-ornithine + 2-oxoglutarate => L-glutamate + L-glutamate 5-semialdehyde (EC 2.6.1.13; ORNITHINE-GLU-AMINOTRANSFORASE-RXN)
   follows step 2
5. H+ + H2O + (S)-1-pyrroline-5-carboxylate <=> L-glutamate 5-semialdehyde (SPONTPRO-RXN; spontaneous)
6. (S)-1-pyrroline-5-carboxylate + NAD(P)H + 2 H+ => L-proline + NAD(P)+ (EC 1.5.1.2; PYRROLINECARBREDUCT-RXN)

Genes (5): Otc, Oat, Pycr2, Pycr1, Pycr3

Identifier: PWY-4981
Pathway class: L-proline Biosynthesis
Expected taxonomic range: Archaea; Bacteria
References: PMID 3109911, 6075416

Summary (from the reference record of this pathway):
This proline biosynthetic pathway was described in Tetrahymena pyriformis [PMID 6075416]. In this pathway, proline is formed from arginine through the intermediates L-citrulline, L-ornithine, and L-glutamate-5-semialdehyde. All the enzymes participating in the pathway have been purified and partially characterized by the authors.

The enzyme catalyzing the step leading from citrulline to ornithine was described as citrulline hydrolase, or citrullinase, and subsequently given the EC number 3.5.1.20. The action of this enzyme was described as "the reverse of the ornithine transcarbamylase reaction". More recent knowledge about citrulline metabolism, though, suggests that it was possible that the enzyme catalyzing this step was indeed ornithine carbamoyltransferase (OTC) (EC number 2.1.3.3), as two forms of this enzyme are known: an anabolic form, which catalyzes the conversion of ornithine to citrulline, and a catabolic form, which catalyzes the conversion of citrulline to ornithine [PMID 3109911]. Thus it is possible that the enzyme described was a catabolic form of OTC. We have decided to include both of the enzymes in this pathway until further research is conducted.
